Diagram showing some of the downstream elements of the proposed Hippo pathway
The Role of the Hippo Pathway in Melanocytes and Melanoma. Ji Eun Kim, et al. Front Oncol. 2013;3:123. PMC3655322, F4

Diagram showing some of the downstream elements of the proposed Hippo pathway. The transcription factors YAP/TAZ-TEAD are activated, and DYRK-DREAM is inactivated by loss of Hippo signalling. Resulting transcription products are involved in regulating the synthesis of a number of proteins associated with cell proliferation and migration.

Text mining of the figure suggests these Homo sapiens genes: CCND1, CDK4, FOXM1
